EC 2.7.7.27: glucose-1-phosphate adenylyltransferase (BRENDA) (part 6 of 15)
Reaction: ATP + alpha-D-glucose 1-phosphate = diphosphate + ADP-glucose
Variants in Escherichia coli: generation of pentapeptide insertions at different positions of the enzyme and analysis of proteins with homology model. Region around L102P103 is critical for allosteric regulation of the enzyme [Ballicora 2007]; mutational analysis using random mutagenesis for creation of diverse insertion, deletion and point mutations, structure-function analysis, overview, the mutant enzyme with a pentapeptide insertion between Leu102 and Pro103 is catalytically competent but insensitive to activation [Ballicora 2007]; D239A (residue in close proximity to the glucose moiety of ADP-glucose substrate. Significant decrease in affinity for glucose 1-phosphate, kinetic analysis) [Bejar 2006b]; D239E (residue in close proximity to the glucose moiety of ADP-glucose substrate. Significant decrease in affinity for glucose 1-phosphate, kinetic analysis) [Bejar 2006b]; D239N (residue in close proximity to the glucose moiety of ADP-glucose substrate. Significant decrease in affinity for glucose 1-phosphate, kinetic analysis) [Bejar 2006b]; D276A (residue in close proximity to the glucose moiety of ADP-glucose substrate. Significant decrease in affinity for glucose 1-phosphate, kinetic analysis) [Bejar 2006b]; D276E (residue in close proximity to the glucose moiety of ADP-glucose substrate. Significant decrease in affinity for glucose 1-phosphate, kinetic analysis) [Bejar 2006b]; D276N (residue in close proximity to the glucose moiety of ADP-glucose substrate. Significant decrease in affinity for glucose 1-phosphate, kinetic analysis) [Bejar 2006b]; E194A (residue in close proximity to the glucose moiety of ADP-glucose substrate. Significant decrease in affinity for glucose 1-phosphate, kinetic analysis) [Bejar 2006b]; E194D (residue in close proximity to the glucose moiety of ADP-glucose substrate. Significant decrease in affinity for glucose 1-phosphate, kinetic analysis) [Bejar 2006b]; E194Q (residue in close proximity to the glucose moiety of ADP-glucose substrate. Significant decrease in affinity for glucose 1-phosphate, kinetic analysis) [Bejar 2006b]; F240A (residue in close proximity to the glucose moiety of ADP-glucose substrate. Significant decrease in affinity for glucose 1-phosphate, kinetic analysis) [Bejar 2006b]; F240M (residue in close proximity to the glucose moiety of ADP-glucose substrate. Significant decrease in affinity for glucose 1-phosphate, kinetic analysis) [Bejar 2006b]; K195Q (residue in close proximity to the glucose moiety of ADP-glucose substrate. Significant decrease in affinity for glucose 1-phosphate, kinetic analysis) [Bejar 2006b]
Variants in Escherichia coli: S212A (residue in close proximity to the glucose moiety of ADP-glucose substrate. Significant decrease in affinity for glucose 1-phosphate, kinetic analysis) [Bejar 2006b]; S212T (residue in close proximity to the glucose moiety of ADP-glucose substrate. Significant decrease in affinity for glucose 1-phosphate, kinetic analysis) [Bejar 2006b]; S212V (residue in close proximity to the glucose moiety of ADP-glucose substrate. Significant decrease in affinity for glucose 1-phosphate, kinetic analysis) [Bejar 2006b]; S212Y (residue in close proximity to the glucose moiety of ADP-glucose substrate. Significant decrease in affinity for glucose 1-phosphate, kinetic analysis) [Bejar 2006b]; W274A (residue in close proximity to the glucose moiety of ADP-glucose substrate. Significant decrease in affinity for glucose 1-phosphate, kinetic analysis) [Bejar 2006b]; W274F (residue in close proximity to the glucose moiety of ADP-glucose substrate. Significant decrease in affinity for glucose 1-phosphate, kinetic analysis) [Bejar 2006b]; W274L (residue in close proximity to the glucose moiety of ADP-glucose substrate. Significant decrease in affinity for glucose 1-phosphate, kinetic analysis) [Bejar 2006b]; Y216F (residue in close proximity to the glucose moiety of ADP-glucose substrate. Significant decrease in affinity for glucose 1-phosphate, kinetic analysis) [Bejar 2006b]; LP17L (site-directed mutagenesis, the mutant shows reduced catalytic efficiency compared to the wild-type enzyme) [Hwang 2007]; LP26L (site-directed mutagenesis, the mutant shows slightly reduced catalytic efficiency compared to the wild-type enzyme) [Hwang 2007]; LP44E (site-directed mutagenesis, the mutant shows reduced catalytic efficiency compared to the wild-type enzyme) [Hwang 2007]; LP44K (site-directed mutagenesis, the mutant shows reduced catalytic efficiency compared to the wild-type enzyme) [Hwang 2007]; LP44L (site-directed mutagenesis, the mutant shows reduced catalytic efficiency compared to the wild-type enzyme) [Hwang 2007]; LP44R (site-directed mutagenesis, the mutant shows reduced catalytic efficiency compared to the wild-type enzyme) [Hwang 2007]; LP44S (site-directed mutagenesis, the mutant shows reduced catalytic efficiency compared to the wild-type enzyme) [Hwang 2007]; LP44Y (site-directed mutagenesis, the mutant shows reduced catalytic efficiency compared to the wild-type enzyme) [Hwang 2007]; LP55L (site-directed mutagenesis, the mutant shows reduced catalytic efficiency compared to the wild-type enzyme) [Hwang 2007]
Variants in Escherichia coli: LP66L (site-directed mutagenesis, the mutant shows reduced catalytic efficiency compared to the wild-type enzyme) [Hwang 2007]; expression of gene in maize under control of an endosperm-specific promoter. Developing seeds show 2-4fold higher levels of enzyme activity in the presence of 5 mM phosphate. Under phosphate-inhibitory conditions, transgenic plants show increases in seed weight over the control. In transgenic plants, the seeds are fully filled, and the seed number has no significant difference from untransformed control [Wang 2007a]; W113A (mutation does not change apparent affinities for the substrates, but mutant becomes insensitive to activation by fructose-1,6-bisphosphate. The mutant enzymes still binds fructose-1,6-bisphosphate, with similar affinity as the wild type enzyme) [Figueroa 2011]; P103A (mutation in loop Pro103-Arg115, mutant protein displays altered kinetic profiles, primarily a lack of response to fructose-1,6-bisphosphate) [Hill 2015]; Q106A (mutation in loop Pro103-Arg115, mutant protein displays altered kinetic profiles, primarily a lack of response to fructose-1,6-bisphosphate) [Hill 2015]; R107A (mutation in loop Pro103-Arg115, mutant protein displays altered kinetic profiles, primarily a lack of response to fructose-1,6-bisphosphate) [Hill 2015]; R115A (mutation in loop Pro103-Arg115, mutant protein displays altered kinetic profiles, primarily a lack of response to fructose-1,6-bisphosphate) [Hill 2015]; W113A (mutation in loop Pro103-Arg115, mutant protein displays altered kinetic profiles, primarily a lack of response to fructose-1,6-bisphosphate) [Hill 2015]; Y114A (mutation in loop Pro103-Arg115, mutant protein displays altered kinetic profiles, primarily a lack of response to fructose-1,6-bisphosphate) [Hill 2015]
Subunits in Escherichia coli: homotetramer (4 * 50000, SDS-PAGE) [Haugen 1976, Preiss 1978, Ballicora 2002]; homotetramer (4 * 51000, SDS-PAGE) [Haugen 1974, Yung 1981]; homotetramer [Yung 1982, Kleczkowski 1991, Ko 1996]; strain SG5, oligomer formation with several times the tetramer MW in the presence of 1 mM fructose 1,6-bisphosphate, not Escherichia coli B wild-type [Preiss 1978]; tetramer (4 * alpha) [Ballicora 2004]; structure-function analysis, homology modelling, overview [Ballicora 2007]; tetramer [Hwang 2007]; a Pro103-Arg115 loop is part of an activation path. It has strongly correlated movements with regions of the enzyme associated with regulation and ATP binding, and the optimal network pathways linking ATP and the activator binding Lys39 mainly involve residues of this loop. The loop is a distinct insertional element present only in allosterically regulated sugar nucleotide diphosphorylases [Hill 2015]
Molecular weight in Escherichia coli: amino acid composition and comparison [Anderson 1989, Haugen 1976, Yung 1982, Yung 1981, Preiss 1978, Salamone 2000, Meyer 1999, Ko 1996]; 50000 Da (4 * 50000, SDS-PAGE) [Haugen 1976, Preiss 1978, Ballicora 2002]; 185000 Da (mutant AC70R1, sedimentation velocity measurement) [Haugen 1976]; 51000 Da (4 * 51000, SDS-PAGE) [Haugen 1974, Yung 1981]; 210000 Da (sucrose density gradient centrifugation) [Haugen 1974]; 200000 Da [Mulichak 1988]; N-terminal sequence and comparison [Yung 1982, Yung 1981, Meyer 1999]; 185000 Da (sedimentation equilibrium centrifugation) [Preiss 1978]
pH optimum in Escherichia coli: 8 (assay at) [Ballicora 2007]; 7.5 (activity assay) [Nagai 2009]
Temperature optimum in Escherichia coli: 37 °C (assay at) [Ballicora 2007]; 37 °C (activity assay) [Nagai 2009]
Thermal stability in Escherichia coli: 60 °C (purification of wild-type and single mutant enzyme usually involves a 5 min/60°C heat treatment step, the heat treatment step of the double mutant enzyme results in 20% loss of activity) [Meyer 1998]; 55 °C (5 min 80% remaining activity of the wild-type enzyme, 98% remaining activity of the mutant enzyme D142A, 96% remaining activity of the mutant enzyme D142E, 52% remaining activity of the mutant enzyme D142N) [Frueauf 2001]; 50 °C (87% remaining activity of the chimeric enzyme AE contains the N-terminus of Agrobacterium tumefaciens enzyme and the C-terminus of Escherichia coli enzyme, 75% remaining activity of the chimeric enzyme EA contains the N-terminus of Escherichia coli enzyme and the C-terminus of Agrobacterium tumefaciens enzyme and 60% remaining activity of wild-type enzymes) [Ballicora 2002]; 55 °C (65% remaining activity of the chimeric enzyme AE contains the N-terminus of Agrobacterium tumefaciens enzyme and the C-terminus of Escherichia coli enzyme, 70% remaining activity of the chimeric enzyme EA contains the N-terminus of Escherichia coli enzyme and the C-terminus of Agrobacterium tumefaciens enzyme and 90% remaining activity of wild-type enzymes) [Ballicora 2002]; 60 °C (37% remaining activity of the chimeric enzyme AE contains the N-terminus of Agrobacterium tumefaciens enzyme and the C-terminus of Escherichia coli enzyme, 45% remaining activity of the chimeric enzyme EA contains the N-terminus of Escherichia coli enzyme and the C-terminus of Agrobacterium tumefaciens enzyme and 70% remaining activity of wild-type enzymes) [Ballicora 2002]; 60 °C (5 min, 85% residual activity for wild-type) [Bejar 2006b]
Stability in Escherichia coli: irreversibly insoluble when dialyzed against deionized water [Haugen 1976]; the irradiation of enzyme in the presence of 8-N3ATP, fructose 1,6-phosphate and Mg2+ result in the covalent modification accompanying the loss of the enzyme activity [Preiss 1978, Lee 1986]
Storage in Escherichia coli: -70°C, 50 mM Tris-HCl, pH 7.2, 2.5 mM dithioerythritol, at least 1 year [Haugen 1976]; -20°C, in 50 mM HEPES buffer, pH 8.0, 10% sucrose, 5mM MgCl2, 0.1 mM EDTA, stable for at least 3 months [Ballicora 2002]
Crystal structure in Escherichia coli: homology model of enzyme strucutre complexed with ADP-glucose [Bejar 2006b]; molecular modeling of enzyme. Binding of ATP correlates with conformational changes of a loop facing the ATP substrate, going from an open to a closed substrate-bound form [Figueroa 2011]
Cloning in Escherichia coli: expression is performed using bacterial strain G6MD3 [Meyer 1998]; expression of wild-type and D142E plasmids in Escherichia coli strain BL21(DE3), expression of D142N and D142A plasmids in Escherichia coli strain AC70R1-504 [Frueauf 2001]; expression of wild-type and two chimeric enzymes [Ballicora 2002]; C-terminal truncated enzyme forms, expression in Escherichia coli [Bejar 2004]; bacterial glgC-TM gene, which codes for catalytically active, allosteric-insensitive enzyme, is introduced into seeds of Oryza sativa using an Agrobacterium tumefaciens-mediated transformation. The TM enzyme is expressed in the cytoplasm or amyloplast in Oryza sativa endosperm. Starch synthesis and consequently seed weight can be increased by manipulation of the cytoplasmic AGPase catalytic activity in transgenic rice [Sakulsingharoj 2004]
Purification in Escherichia coli: mutant AC70R1, affinity chromatography [Haugen 1976, Haugen 1974, Preiss 1978]; wild-type and mutant enzymes, purification of wild-type and single mutant enzyme usually involves a 5 min/60°C heat treatment step, but the heat treatment step of the double mutant enzyme results in 20% loss of activity [Meyer 1998]; wild-type and two chimeric enzymes [Ballicora 2002]; C-terminal truncated enzyme forms [Bejar 2004]
Application in Escherichia coli: agriculture expression of gene in maize under control of an endosperm-specific promoter. Developing seeds show 2-4fold higher levels of enzyme activity in the presence of 5 mM phosphate. Under phosphate-inhibitory conditions, transgenic plants show increases in seed weight over the control. In transgenic plants, the seeds are fully filled, and the seed number has no significant difference from untransformed control [Wang 2007a]
Names used in Escherichia coli: adenosine 5'-diphosphate (ADP)-glucose pyrophosphorylase [Yep 2004]; ADP-Glc PPase [Yep 2004, Ballicora 2007, Figueroa 2011]; ADP-glucose pyrophosphorylase [Bejar 2004, Ballicora 2004, Ballicora 2007, Hwang 2007, Nagai 2009]; ADPGlc PPase [Ballicora 2004]; AGPase [Hwang 2007, Nagai 2009]

Protein in Oryza sativa: AGPS2 (P15280) (rice, cv. Biggs M201) [Anderson 1989]; studied in [Kleczkowski 1991, Preiss 1978, Sikka 2001, Burger 2003, Smidansky 2003, Ballicora 2004, Kawagoe 2005, Georgelis 2008a, Roesti 2007b, Tuncel 2014]; AGPS2 (P15280), OsI_02968 (P93430) (AGPS2 (P15280): small subunit; AGPS2 (P15280): large subunit; OsI_02968 (P93430): large subunit) [Zabawinski 2001]; AGPL3 (O23809), AGPS2 (P15280), OsI_02968 (P93430), Q9ARH9 (AGPL3 (O23809): large subunit; AGPS2 (P15280): small subunit; OsI_02968 (P93430): large subunit; Q9ARH9: small subunit) [Crevillen 2003]; Q9ARH9 [Johnson 2003]; AGPS2 (P15280), AGPL3 (Q688T8), AGPS1 (Q69T99), AGPL1 (Q6AVT2), AGPL2 (Q7G065) (gene family consists of two genes OsAGPS1 and OsAGPS2 encoding enzyme small subunits and four genes OsAGPL1, OsAGPL2, OsAGPL3, OsAGPL4 encoding enzyme large subunits; gene AGPL4, the AGP gene family consists of two genes, OsAGPS1 and OsAGPS2, encoding small subunits and four genes, OsAGPL1, OsAGPL2, OsAGPL3 and OsAGPL4, encoding large subunits of this enzyme heterotetrameric complex; AGPS2 (P15280): gene AGPS2 a and b; the AGP gene family consists of two genes, OsAGPS1 and OsAGPS2, encoding small subunits and four genes, OsAGPL1, OsAGPL2, OsAGPL3 and OsAGPL4, encoding large subunits of this enzyme heterotetrameric complex; AGPL3 (Q688T8): gene AGPL1; gene AGPL1, the AGP gene family consists of two genes, OsAGPS1 and OsAGPS2, encoding small subunits and four genes, OsAGPL1, OsAGPL2, OsAGPL3 and OsAGPL4, encoding large subunits of this enzyme heterotetrameric complex; AGPS1 (Q69T99): gene AGPS1; gene AGPS1, the AGP gene family consists of two genes, OsAGPS1 and OsAGPS2, encoding small subunits and four genes, OsAGPL1, OsAGPL2, OsAGPL3 and OsAGPL4, encoding large subunits of this enzyme heterotetrameric complex; AGPL1 (Q6AVT2): gene AGPL3; gene AGPL3, the AGP gene family consists of two genes, OsAGPS1 and OsAGPS2, encoding small subunits and four genes, OsAGPL1, OsAGPL2, OsAGPL3 and OsAGPL4, encoding large subunits of this enzyme heterotetrameric complex; AGPL2 (Q7G065): gene AGPL2; gene AGPL2, the AGP gene family consists of two genes, OsAGPS1 and OsAGPS2, encoding small subunits and four genes, OsAGPL1, OsAGPL2, OsAGPL3 and OsAGPL4, encoding large subunits of this enzyme heterotetrameric complex) [Lee 2007]; Oryza sativa L. cv. Kitaake [Nagai 2009]; cultivars Jaya, GEB24 (indica), BSI 115 (japonica), Mahsuri (indica-japonica derivative) and CoRH2 (hybrid) [Devi 2010]
Natural substrates and products in Oryza sativa: ATP + alpha-D-glucose 1-phosphate -> diphosphate + ADP-glucose (key regulatory enzyme of starch biosynthesis) [Anderson 1989, Burger 2003, Smidansky 2003]; ATP + alpha-D-glucose 1-phosphate <=> diphosphate + ADP-glucose (first unique reaction in synthesis of alpha-1,4-glucosidic linkage) [Preiss 1978]; ATP + alpha-D-glucose 1-phosphate <=> diphosphate + ADP-glucose (one of the main regulatory steps in starch biosynthesis in plants) [Preiss 1978]; ATP + alpha-D-glucose 1-phosphate <=> diphosphate + ADP-glucose (major regulated step in the bacterial glycogen biosynthesis pathway) [Preiss 1978]; ATP + alpha-D-glucose 1-phosphate -> diphosphate + ADP-glucose [Zabawinski 2001, Nagai 2009]; ATP + alpha-D-glucose 1-phosphate -> diphosphate + ADP-glucose (first step of starch biosynthesis) [Sikka 2001]; ATP + alpha-D-glucose 1-phosphate -> diphosphate + ADP-glucose (first committed step in synthesis of ADP-glucose) [Ballicora 2004]; ATP + alpha-D-glucose 1-phosphate -> diphosphate + ADP-glucose (the reduction of cytosolic ADP-glucose pyrophosphorylase activity in shrunken endosperm did not inhibit granule initiation but severely restrained the subsequent enlargement of granules) [Kawagoe 2005]; ATP + alpha-D-glucose 1-phosphate <=> ADP-D-glucose + diphosphate (first committed step of starch biosynthesis in higher plants, identification of identify AGP isoforms essential for this biosynthetic process in sink and source tissues of rice plants) [Lee 2007]; ADP-glucose pyrophosphorylase catalyzes a rate-limiting step in starch synthesis [Georgelis 2008a]; the large subunit is required for AGPase activity in leaf blades [Roesti 2007b]
Substrates and products in Oryza sativa: ATP + alpha-D-glucose 1-phosphate -> diphosphate + ADP-glucose [Anderson 1989, Crevillen 2003, Sikka 2001, Burger 2003, Smidansky 2003, Johnson 2003, Ballicora 2004, Kawagoe 2005, Tuncel 2014]; ATP + alpha-D-glucose 1-phosphate <=> diphosphate + ADP-glucose [Kleczkowski 1991, Preiss 1978]; ATP + alpha-D-glucose 1-phosphate <=> ADP-D-glucose + diphosphate [Lee 2007]
Cofactors in Oryza sativa: ATP [Nagai 2009]
Metals and ions in Oryza sativa: Mg2+ (requirement) [Kleczkowski 1991, Preiss 1978, Sikka 2001]; Mg2+ [Lee 2007]; Mg2+ (S0.6 value for wild-type 2.76 mM, large subunit mutant T139I with wild-type small subunit, 3.81 mM, large subunit mutant A171V with wild-type small subunit, 4.34 mM) [Tuncel 2014]
Activators (+) in Oryza sativa: 3-phosphoglycerate (activation) [Anderson 1989, Kleczkowski 1991, Preiss 1978]; 3-phosphoglycerate (strong) [Kleczkowski 1991]; ADP (activation, less effective than 3-phosphoglycerate) [Kleczkowski 1991]; AMP (activation, less effective than 3-phosphoglycerate) [Kleczkowski 1991]; D-fructose 1,6-bisphosphate [Kleczkowski 1991]; D-fructose 6-phosphate (activation) [Kleczkowski 1991, Preiss 1978]; D-glucose 6-phosphate (activation) [Kleczkowski 1991]; pyridoxal 5'-phosphate (activation) [Kleczkowski 1991, Preiss 1978]; 1,6-Hexanediol bisphosphate (activation) [Preiss 1978]; 2-keto-3-deoxy phosphogluconate (activation) [Preiss 1978]; 2-oxobutyrate (slight activation, pyruvate analog) [Preiss 1978]; 3-phosphoglycerate (pH-dependent) [Preiss 1978]; D-fructose 1,6-bisphosphate (allosteric activator) [Preiss 1978]; D-ribose 5-phosphate (D-fructose 6-phosphate analog) [Preiss 1978]; deoxyribose 5-phosphate (activation, D-fructose 6-phosphate analog) [Preiss 1978]; glyceraldehyde 3-phosphate [Preiss 1978]; Hydroxypyruvate (slight activation, pyruvate analog) [Preiss 1978]; NADPH [Preiss 1978]; phosphoenolpyruvate (activation) [Preiss 1978]; pyridoxal 5'-phosphate (allosteric activator) [Preiss 1978]; sedoheptulose 1,7-diphosphate (activation) [Preiss 1978]; 3-phosphoglycerate (very little enzymatic activity in the absence of 3-phosphoglycerate, 40fold in catalytic activity, when assayed und near saturating 3-phosphoglycerate concentration) [Sikka 2001]; 3-phosphoglycerate [Burger 2003, Ballicora 2004]; the Sh2r6hs transgene increases enzyme activity in developing endosperm by 2.7fold in presence of phosphate and this increased enzyme activity influences the plant phenotype: both seed weight per plant and total plant biomass [Smidansky 2003]
Inhibitors (-) in Oryza sativa: phosphate [Kleczkowski 1991, Burger 2003, Smidansky 2003, Ballicora 2004]; ADP (allosteric inhibitor; not) [Preiss 1978]; AMP (allosteric inhibitor; kinetics; not) [Preiss 1978]; phosphate (allosteric inhibitor; kinetics; plants, algae, cyanobacteriae) [Preiss 1978]; phosphoenolpyruvate [Preiss 1978]; trehalose phosphate [Preiss 1978]; phosphate (inhibition is reversed by 3-phosphoglycerate) [Sikka 2001]; 3-phosphoglycerate (inhibits at higher concentrations; inhibits at higher concentrations; inhibits at higher concentrations; inhibits at higher concentrations; inhibits at higher concentrations; inhibits at higher concentrations) [Lee 2007]
Ki in Oryza sativa: 0.19 mM for phosphate (pH 8.0, in presence of 0.5 mM 3-phosphoglycerate) [Sikka 2001]; 0.4 mM for phosphate (pH 8.0, in presence of 1 mM 3-phosphoglycerate) [Sikka 2001]
KM in Oryza sativa: kinetic study [Preiss 1978]; effect of activators on substrate kinetic parameters of bacterial enzymes [Preiss 1978]; 0.17 mM for alpha-D-glucose 1-phosphate (pH 8.0, in presence of 5 mM 3-phosphoglycerate) [Sikka 2001]; 0.18 mM for ATP (pH 8.0, in presence of 5 mM 3-phosphoglycerate) [Sikka 2001]; 0.41 mM for alpha-D-glucose 1-phosphate (S0.5 value, wild-type, 37°C, pH 7.0) [Tuncel 2014]; 0.49 mM for ATP (S0.5 value, large subunit mutant T139I with wild-type small subunit, 37°C, pH 7.0) [Tuncel 2014]; 0.5 mM for ATP (S0.5 value, wild-type small subunit alone, 37°C, pH 7.0) [Tuncel 2014]; 0.51 mM for ATP (S0.5 value, large subunit mutant A171V with wild-type small subunit, 37°C, pH 7.0) [Tuncel 2014]; 0.58 mM for ATP (S0.5 value, wild-type, 37°C, pH 7.0) [Tuncel 2014]; 0.72 mM for alpha-D-glucose 1-phosphate (S0.5 value, large subunit mutant A171V with wild-type small subunit, 37°C, pH 7.0) [Tuncel 2014]; 1.32 mM for alpha-D-glucose 1-phosphate (S0.5 value, wild-type small subunit alone, 37°C, pH 7.0) [Tuncel 2014]; 1.43 mM for alpha-D-glucose 1-phosphate (S0.5 value, large subunit mutant T139I with wild-type small subunit, 37°C, pH 7.0) [Tuncel 2014]
Specific activity in Oryza sativa: 0.03 µmol/min/mg (wild type) [Nagai 2009]
Expression in Oryza sativa: up-regulated (the transcripts of both subunits of the enzyme accumulate comparably during the initial phase of grain development suggesting their coordinated expression and dropped after 15 days post-anthesis in all the varieties. AGPase protein level remains unchanged after reaching the maximum in variety CoRH2 and continues to increase up to 20 days post-anthesis in the other four varieties, i.e. Jaya, GEB24 (indica), BSI 115 (japonica), Mahsuri) [Devi 2010]
Localisation in Oryza sativa: amyloplast [Kleczkowski 1991]; amyloplast (10% of the enzyme activity) [Sikka 2001]; cytosol (90% of enzyme activity) [Sikka 2001]; cytosol [Kawagoe 2005]; chloroplast (AGPS1) [Lee 2007]; chloroplast (AGPS2 b) [Lee 2007]; chloroplast (the N-termini of isozymes AGPL1, AGPL3, and AGPL4 contain a putative transit peptide, the proteins are targeted to the plastid stroma) [Lee 2007]; cytosol (seed-specific small subunit OsAGPS2b, and large subunit OsAGPL2) [Lee 2007]; cytosol (AGPS2 a) [Lee 2007]; cytosol (isozyme AGPL2 lacks an apparent transit peptide) [Lee 2007]; subcellular localization of AGP isozymes, overview [Lee 2007]; plastid (large subunit isoforms OsAGPL1, OsAGPL3, OsAGPL4 and both small subunit isoforms OsAGPS1, OsAGPS2) [Lee 2007]; cytoplasm [Nagai 2009]
Source tissue in Oryza sativa: endosperm [Anderson 1989, Kleczkowski 1991, Preiss 1978, Crevillen 2003, Sikka 2001, Burger 2003, Smidansky 2003, Kawagoe 2005, Lee 2007]; leaf [Kleczkowski 1991, Preiss 1978, Crevillen 2003, Sikka 2001, Ballicora 2004, Lee 2007, Roesti 2007b]; seed [Preiss 1978, Crevillen 2003, Smidansky 2003, Nagai 2009]; seed (developing seeds) [Sikka 2001]; endosperm (early stage) [Lee 2007]; endosperm (OsAGPS2b and OsAGPL2 are the major isoforms) [Lee 2007]; endosperm (early stages) [Lee 2007]; leaf (OsAGPS2a is the main small subunit isoform) [Lee 2007]
Variants in Oryza sativa: lesions in the cytosolic enzyme isoforms small subunit OsAGPS2b, or large subunit OsAGPL2, cause a shrunken endosperm due to a remarkable reduction in starch synthesis. During vegetative growth, the osagps2 mutant is indstinguishable from wild-type [Lee 2007]; isolation of osagpl2 mutants, subcellular localization, the mutant plants show reduced starch content, phenotypes, overview [Lee 2007]; isolation of osagps2 mutants, subcellular localization, expression analysis in different tissues, the mutant plants show reduced starch content, phenotypes, overview [Lee 2007]; mutant apl1 of rice with a Tos17 insertion and lacking the leaf large subunit of ADP-glucose pyrophosphorylase has drastically reduced leaf starch content but grows normally, phenotype, overview [Roesti 2007b]; A171V (mutation in large subunit gene AGPL2. Seeds of mutant plants are severely shriveled and have seed weight and starch content comparable with the shriveled seeds from AGPL2 null mutants. The catalytic and allosteric regulatory properties of the mutant enzyme are significantly impaired, showing lower specific activities and affinities for the activator 3-phosphoglycerate) [Tuncel 2014]; T139I (mutation in large subunit gene AGPL2. Seeds of mutant plants are severely shriveled and have seed weight and starch content comparable with the shriveled seeds from AGPL2 null mutants. The catalytic and allosteric regulatory properties of the mutant enzyme are significantly impaired, showing lower specific activities and affinities for the activator 3-phosphoglycerate) [Tuncel 2014]
Subunits in Oryza sativa: heterotetramer (plant enzymes, composed of two large, 51000-60000 Da, and two small subunits, 50000-55000 Da) [Kleczkowski 1991]; homotetramer (bacterial enzyme is composed of four equally-sized subunits) [Kleczkowski 1991]; homotetramer [Preiss 1978]; a major 54000 Da polypeptide and a minor 48000 Da polypeptide in the cytoplasmic fraction, a 54000 Da polypeptide in the amyloplast fraction [Sikka 2001]; heterotetramer [Ballicora 2004]; tetramer (heterotetramer) [Lee 2007]; tetramer (AGPase is a heterotetramer comprised of two identical large and two identical small subunits in plants) [Georgelis 2008a]; large subunit APL1 [Roesti 2007b]
Molecular weight in Oryza sativa: amino acid composition and comparison [Anderson 1989, Zabawinski 2001, Crevillen 2003]; 210000-240000 Da [Kleczkowski 1991]
pH optimum in Oryza sativa: 7 (assay at) [Lee 2007]; 7.5 (activity assay) [Nagai 2009]
Temperature optimum in Oryza sativa: 37 °C (assay at) [Lee 2007]; 37 °C (activity assay) [Nagai 2009]
Thermal stability in Oryza sativa: 60 °C (heat stable at 60°C) [Sikka 2001]

References:
[Anderson 1989] Anderson, J.M.; Hnilo, J.; Larson, R.; Okita, T.W.; Morell, M.; Preiss, J. The encoded primary sequence of a rice seed ADP-glucose pyrophosphorylase subunit and its homology to the bacterial enzyme (1989), J. Biol. Chem., 264, 12238-12242.
[Haugen 1976] Haugen, T.H.; Ishaque, A.; Preiss, J. Biosynthesis of bacterial glycogen. Characterization of the subunit structure of Escherichia coli B glucose-1-phosphate adenylyltransferase (EC 2.7.7.27) (1976), J. Biol. Chem., 251, 7880-7885.
[Haugen 1974] Haugen, T.H.; Ishaque, A.; Chatterjee, A.K.; Preiss, J. Purification of Escherichia coli ADPglucose pyrophosphorylase by affinity chromatography (1974), FEBS Lett., 42, 205-208.
[Mulichak 1988] Mulichak, A.M.; Skrzypczak-Jankun, E.; Rydel, T.J.; Tulinsky, A.; Preiss, J. Crystallization and preliminary diffraction data of Escherichia coli ADP glucose pyrophosphorylase (1988), J. Biol. Chem., 263, 17237-17238.
[Yung 1982] Yung, S.G.; Preiss, J. Biosynthesis of bacterial glycogen: purification and structural and immunological properties of Rhodopseudomonas sphaeroides ADPglucose synthetase (1982), J. Bacteriol., 151, 742-749.
[Yung 1981] Yung, S.G.; Preiss, J. Biosynthesis of bacterial glycogen: purification and structural properties of Rhodospirillum tenue adenosine diphosphate glucose synthetase (1981), J. Bacteriol., 147, 101-109.
[Kleczkowski 1991] Kleczkowski, L.A.; Villand, P.; Lönneborg, A.; Olsen O.A.; Lüthi, E. Plant ADP-glucose pyrophosphoylase - recent advances and biotechnological perspectives (1991), Z. Naturforsch. C, 46c, 605-612.
[Preiss 1978] Preiss, J. Regulation of adenosine diphosphate glucose pyrophosphorylase (1978), Adv. Enzymol. Relat. Areas Mol. Biol., 46, 317-381.
[Lee 1986] Lee, Y.M.; Mukherjee, S.; Preiss, J. Covalent modification of Escherichia coli ADPglucose synthetase with 8-azido substrate analogs (1986), Arch. Biochem. Biophys., 244, 585-595.
[Meyer 1998] Meyer, C.R.; Yirsa, J.; Gott, B.; Preiss, J. A kinetic study of site-directed mutants of Escherichia coli ADP-glucose pyrophosphorylase: the role of residue 295 in allosteric regulation (1998), Arch. Biochem. Biophys., 352, 247-254.
[Frueauf 2001] Frueauf, J.B.; Ballicora, M.A.; Preiss, J. Aspartate residue 142 is important for catalysis by ADP-glucose pyrophosphorylase from Escherichia coli (2001), J. Biol. Chem., 276, 46319-46325.
[Zabawinski 2001] Zabawinski, C.; Van Den Koornhuyse, N.; D'Hulst, C.; Schlichting, R.; Giersch, C.; Delrue, B.; Lacroix, J.M.; Preiss, J.; Ball, S. Starchless mutants of Chlamydomonas reinhardtii lack the small subunit of a heterotetrameric ADP-glucose pyrophosphorylase (2001), J. Bacteriol., 183, 1069-1077.
[Ballicora 2002] Ballicora, M.A.; Sesma, J.I.; Iglesias, A.A.; Preiss, J. Characterization of Chimeric ADPglucose Pyrophosphorylases of Escherichia coli and Agrobacterium tumefaciens. Importance of the C-Terminus on the Selectivity for Allosteric Regulators (2002), Biochemistry, 41, 9431-9437.
[Crevillen 2003] Crevillen, P.; Ballicora, M.A.; Merida, A.; Preiss, J.; Romero, J.M. The different large subunit isoforms of Arabidopsis thaliana ADP-glucose pyrophosphorylase confer distinct kinetic and regulatory properties to the heterotetrameric enzyme (2003), J. Biol. Chem., 278, 28508-28515.
[Salamone 2000] Salamone, P.R.; Greene, T.W.; Kavakli, I.H.; Okita, T.W. Isolation and characterization of a higher plant ADP-glucose pyrophosphorylase small subunit homotetramer (2000), FEBS Lett., 482, 113-118.
[Sikka 2001] Sikka, V.K.; Choi, S.B.; Kavakli, I.H.; Sakulsingharoj, C.; Gupta, S.; Ito, H.; Okita, T.W. Subcellular compartmentation and allosteric regulation of the rice endosperm ADPglucose pyrophosphorylase (2001), Plant Sci., 161, 461-468.
[Burger 2003] Burger, B.T.; Cross, J.M.; Shaw, J.R.; Caren, J.R.; Greene, T.W.; Okita, T.W.; Hannah, L.C. Relative turnover numbers of maize endosperm and potato tuber ADP-glucose pyrophosphorylases in the absence and presence of 3-phosphoglyceric acid (2003), Planta, 217, 449-456.
[Smidansky 2003] Smidansky, E.D.; Martin, J.M.; Hannah, L.C.; Fischer, A.M.; Giroux, M.J. Seed yield and plant biomass increases in rice are conferred by deregulation of endosperm ADP-glucose pyrophosphorylase (2003), Planta, 216, 656-664.
[Meyer 1999] Meyer, C.R.; Borra, M.; Igarashi, R.; Lin, Y.S.; Springsteel, M. Characterization of ADP-glucose pyrophosphorylase from Rhodobacter sphaeroides 2.4.1: evidence for the involvement of arginine in allosteric regulation (1999), Arch. Biochem. Biophys., 372, 179-188.
[Ko 1996] Ko, J.H.; Kim, C.H.; Lee, D.S.; Kim, Y.S. Purification and characterization of a thermostable ADP-glucose pyrophosphorylase from Thermus caldophilus GK-24 (1996), Biochem. J., 319, 977-983.
[Johnson 2003] Johnson, P.E.; Patron, N.J.; Bottrill, A.R.; Dinges, J.R.; Fahy, B.F.; Parker, M.L.; Waite, D.N.; Denyer, K. A low-starch barley mutant, riso 16, lacking the cytosolic small subunit of ADP-glucose pyrophosphorylase, reveals the importance of the cytosolic isoform and the identity of the plastidial small subunit (2003), Plant Physiol., 131, 684-696.
[Yep 2004] Yep, A.; Bejar, C.M.; Ballicora, M.A.; Dubay, J.R.; Iglesias, A.A.; Preiss, J. An assay for adenosine 5'-diphosphate (ADP)-glucose pyrophosphorylase that measures the synthesis of radioactive ADP-glucose with glycogen synthase (2004), Anal. Biochem., 324, 52-59.
[Bejar 2004] Bejar, C.M.; Ballicora, M.A.; Gomez-Casati, D.F.; Iglesias, A.A.; Preiss, J. The ADP-glucose pyrophosphorylase from Escherichia coli comprises two tightly bound distinct domains (2004), FEBS Lett., 573, 99-104.
[Ballicora 2004] Ballicora, M.A.; Iglesias, A.A.; Preiss, J. ADP-glucose pyrophosphorylase: A regulatory enzyme for plant starch synthesis (2004), Photosynth. Res., 79, 1-24.
[Kawagoe 2005] Kawagoe, Y.; Kubo, A.; Satoh, H.; Takaiwa, F.; Nakamura, Y. Roles of isoamylase and ADP-glucose pyrophosphorylase in starch granule synthesis in rice endosperm (2005), Plant J., 42, 164-174.
[Sakulsingharoj 2004] Sakulsingharoj, C.; Choi, S.B.; Hwang, S.K.; Edwards, G.E.; Bork, J.; Meyer, C.R.; Preiss, J.; Okita, T.W. Engineering starch biosynthesis for increasing rice seed weight: the role of the cytoplasmic ADP-glucose pyrophosphorylase (2004), Plant Sci., 167, 1323-1333.
[Ballicora 2007] Ballicora, M.A.; Erben, E.D.; Yazaki, T.; Bertolo, A.L.; Demonte, A.M.; Schmidt, J.R.; Aleanzi, M.; Bejar, C.M.; Figueroa, C.M.; Fusari, C.M.; Iglesias, A.A.; Preiss, J. Identification of regions critically affecting kinetics and allosteric regulation of the Escherichia coli ADP-glucose pyrophosphorylase by modeling and pentapeptide-scanning mutagenesis (2007), J. Bacteriol., 189, 5325-5333.
[Bejar 2006b] Bejar, C.M.; Jin, X.; Ballicora, M.A.; Preiss, J. Molecular architecture of the glucose 1-phosphate site in ADP-glucose pyrophosphorylases (2006), J. Biol. Chem., 281, 40473-40484.
[Hwang 2007] Hwang, S.K.; Hamada, S.; Okita, T.W. Catalytic implications of the higher plant ADP-glucose pyrophosphorylase large subunit (2007), Phytochemistry, 68, 464-477.
[Wang 2007a] Wang, Z.; Chen, X.; Wang, J.; Liu, T.; Liu, Y.; Zhao, L.; Wang, G. Increasing maize seed weight by enhancing the cytoplasmic ADP-glucose pyrophosphorylase activity in transgenic maize plants (2007), Plant Cell Tissue Organ Cult., 88, 83-92.
[Lee 2007] Lee, S.K.; Hwang, S.K.; Han, M.; Eom, J.S.; Kang, H.G.; Han, Y.; Choi, S.B.; Cho, M.H.; Bhoo, S.H.; An, G.; Hahn, T.R.; Okita, T.W.; Jeon, J.S. Identification of the ADP-glucose pyrophosphorylase isoforms essential for starch synthesis in the leaf and seed endosperm of rice (Oryza sativa L.) (2007), Plant Mol. Biol., 65, 531-546.
[Georgelis 2008a] Georgelis, N.; Braun, E.L.; Hannah, L.C. Duplications and functional divergence of ADP-glucose pyrophosphorylase genes in plants (2008), BMC Evol. Biol., 8, 232.
[Roesti 2007b] Roesti, S.; Fahy, B.; Denyer, K. A mutant of rice lacking the leaf large subunit of ADP-glucose pyrophosphorylase has drastically reduced leaf starch content but grows normally (2007), Funct. Plant Biol., 34, 480-489.
[Nagai 2009] Nagai, Y.S.; Sakulsingharoj, C.; Edwards, G.E.; Satoh, H.; Greene, T.W.; Blakeslee, B.; Okita, T.W. Control of starch synthesis in cereals: metabolite analysis of transgenic rice expressing an up-regulated cytoplasmic ADP-glucose pyrophosphorylase in developing seeds (2009), Plant Cell Physiol., 50, 635-643.
[Figueroa 2011] Figueroa, C.M.; Esper, M.C.; Bertolo, A.; Demonte, A.M.; Aleanzi, M.; Iglesias, A.A.; Ballicora, M.A. Understanding the allosteric trigger for the fructose-1,6-bisphosphate regulation of the ADP-glucose pyrophosphorylase from Escherichia coli (2011), Biochimie, 93, 1816-1823.
[Devi 2010] Devi, T.; Sarla, N.; Siddiq, E.; Sirdeshmukh, R. Activity and expression of adenosine diphosphate glucose pyrophosphorylase in developing rice grains: Varietal differences and implications on grain filling (2010), Plant Sci., 178, 123-129.
[Tuncel 2014] Tuncel, A.; Kawaguchi, J.; Ihara, Y.; Matsusaka, H.; Nishi, A.; Nakamura, T.; Kuhara, S.; Hirakawa, H.; Nakamura, Y.; Cakir, B.; Nagamine, A.; Okita, T.W.; Hwang, S.K.; Satoh, H. The rice endosperm ADP-glucose pyrophosphorylase large subunit is essential for optimal catalysis and allosteric regulation of the heterotetrameric enzyme (2014), Plant Cell Physiol., 55, 1169-1183.
[Hill 2015] Hill, B.L.; Wong, J.; May, B.M.; Huerta, F.B.; Manley, T.E.; Sullivan, P.R.; Olsen, K.W.; Ballicora, M.A. Conserved residues of the Pro103-Arg115 loop are involved in triggering the allosteric response of the Escherichia coli ADP-glucose pyrophosphorylase (2015), Protein Sci., 24, 714-728.